Caption: Pathway of abscisic acid biosynthesis (modified from ). Sources: ZEP: Arabidopsis-Ataba1/npq2/los6, N. plumbaginifolia-Npaba2, Rice-Osaba1; NCED: Maize-vp14, Tomato-notabilis, Arabidopsis-Atnced3; ABA2: Arabidopsis- Ataba2/gin1/isi4/sis4; AAO3: Tomato-sitiens, Arabidopsis-aao3; MoCo: Tomato-flacca, N. plumbaginifolia-Npaba1, Arabidopsis-Ataba3/los5/gin5.
Paper: Abscisic Acid Signaling and Abiotic Stress Tolerance in Plants: A Review on Current Knowledge and Future Prospects. Kanchan Vishwakarma, et al. Front Plant Sci. 2017;8:161. PMC5316533, F1
Pathway figure: Pathway of abscisic acid biosynthesis (modified from )
